IMP biosynthesis via de novo pathway in Salmonella paratyphi B (strain ATCC BAA-1250 / SPB7)

Class: Purine metabolism

Sub-pathway: 5-amino-1-(5-phospho-D-ribosyl)imidazole-4-carboxamide from 5-amino-1-(5-phospho-D-ribosyl)imidazole-4-carboxylate
Step 1 of 2: Phosphoribosylaminoimidazole-succinocarboxamide synthase, gene purC (SPAB_00462), UniProt A9N2Z5, EC 6.3.2.6
  5-amino-1-(5-phospho-D-ribosyl)imidazole-4-carboxylate + L-aspartate + ATP = (2S)-2-[5-amino-1-(5-phospho-beta-D-ribosyl)imidazole-4-carboxamido]succinate + ADP + phosphate + 2 H(+) [RHEA:22628]
  Evidence for the pathway: by sequence model

Sub-pathway: 5-formamido-1-(5-phospho-D-ribosyl)imidazole-4-carboxamide from 5-amino-1-(5-phospho-D-ribosyl)imidazole-4-carboxamide (10-formyl THF route)
Step 1 of 1: Bifunctional purine biosynthesis protein PurH, gene purH (SPAB_05166), UniProt A9N0L8, EC 2.1.2.3, 3.5.4.10
  (6R)-10-formyltetrahydrofolate + 5-amino-1-(5-phospho-beta-D-ribosyl)imidazole-4-carboxamide = 5-formamido-1-(5-phospho-D-ribosyl)imidazole-4-carboxamide + (6S)-5,6,7,8-tetrahydrofolate [RHEA:22192]
  IMP + H2O = 5-formamido-1-(5-phospho-D-ribosyl)imidazole-4-carboxamide [RHEA:18445]
  Evidence for the pathway: by sequence model

Sub-pathway: IMP from 5-formamido-1-(5-phospho-D-ribosyl)imidazole-4-carboxamide
Step 1 of 1: Bifunctional purine biosynthesis protein PurH, gene purH (SPAB_05166), UniProt A9N0L8, EC 2.1.2.3, 3.5.4.10
  (6R)-10-formyltetrahydrofolate + 5-amino-1-(5-phospho-beta-D-ribosyl)imidazole-4-carboxamide = 5-formamido-1-(5-phospho-D-ribosyl)imidazole-4-carboxamide + (6S)-5,6,7,8-tetrahydrofolate [RHEA:22192]
  IMP + H2O = 5-formamido-1-(5-phospho-D-ribosyl)imidazole-4-carboxamide [RHEA:18445]
  Evidence for the pathway: by sequence model

Sub-pathway: N(2)-formyl-N(1)-(5-phospho-D-ribosyl)glycinamide from N(1)-(5-phospho-D-ribosyl)glycinamide (formate route)
Step 1 of 1: Formate-dependent phosphoribosylglycinamide formyltransferase, gene purT (SPAB_01286), UniProt A9MUY8, EC 6.3.1.21
  N(1)-(5-phospho-beta-D-ribosyl)glycinamide + formate + ATP => N(2)-formyl-N(1)-(5-phospho-beta-D-ribosyl)glycinamide + ADP + phosphate + H(+) [RHEA:24829]
  Evidence for the pathway: by sequence model
